Acbd4, acyl-CoA binding domain containing 4 (Rattus norvegicus)

Lipid-related gene in the LIPID MAPS Proteome Database (LMP013227). Gene ID 303577. UniProt Q6DGF9.

Alternate names: acyl-CoA-binding domain-containing protein 4; acyl-Coenzyme A binding domain containing 4;
Map Location: 10q32.1
Function: Binds medium- and long-chain acyl-CoA esters and may function as an intracellular carrier of acyl-CoA esters
Similarity: Contains 1 ACB (acyl-CoA-binding) domain
GO function: fatty-acyl-CoA binding (IEA); lipid binding (IEA)
Domains: Acyl-CoA-binding protein, ACBP; Acyl-CoA-binding protein, ACBP, conserved site; FERM/acyl-CoA-binding protein, 3-helical bundle